Curated chemical-gene interactions, Comparative Toxicogenomics Database
Organism: Homo sapiens

The compound results in decreased expression of protein:
- DHFR (PMID 22954684)

The compound results in decreased activity of protein:
- NADK (PMID 22954684)

Interactions in context:
- [the compound results in decreased activity of NADK protein] which results in decreased abundance of NADP (PMID 22954684)

Effects on cell and tissue processes:
- the compound results in increased positive regulation of cell death, in Precursor Cells, T-Lymphoid, Cell Line, Tumor (PMID 22954684)

Compound: 3-(1-deoxyribofuranosyl)benzamide (MeSH C076145)
